Type: protein
Organism: Homo sapiens

Targets:
[this protein] is a component of Laminin-8 (complex). PMID 10809728
[this protein] is a component of Laminin-9 (complex). PMID 10809728

Regulator: LAMA4
Identifier: Q16363
Protein name: Laminin subunit alpha-4